EC 2.7.9.6: rifampicin phosphotransferase

Reaction catalysed:
- rifampicin + ATP + H2O = 21-phosphorifampicin + AMP + phosphate + 2 H(+)
Comments:
- The enzyme, characterized from a diverse collection of Gram-positive bacteria, inactivates the antibiotic rifampicin by phosphorylating it at position 21.
- The enzyme comprises three domains: two substrate-binding domains (ATP-grasp and rifampicin-binding domains) and a smaller phosphate-carrying L-histidine swivel domain that transits between the spatially distinct substrate-binding sites during catalysis.
Class: Transferases (EC 2.-.-.-) > Transferring phosphorus-containing groups (EC 2.7.-.-) > Phosphotransferases with paired acceptors (EC 2.7.9.-)
Rhea reactions: rifampicin + ATP + H2O = 21-phosphorifampicin + AMP + phosphate + 2 H(+) (RHEA:56304)

Swiss-Prot proteins (5 in 5 organisms):
- Bacillus cereus (strain ATCC 14579 / DSM 31 / CCUG 7414 / JCM 2152 / NBRC 15305 / NCIMB 9373 / NCTC 2599 / NRRL B-3711): rph (Q81BR3)
- Bacillus subtilis (strain 168): rph (O34309)
- Listeria monocytogenes serotype 4b (strain F2365): rph (A0A0X1KHF9)
- Streptomyces sp: rph (A0A059WGE7)
- Streptomyces sviceus (strain ATCC 29083 / DSM 924 / JCM 4929 / NBRC 13980 / NCIMB 11184 / NRRL 5439 / UC 5370): rph (B5I920)
